lipid IVA biosynthesis (generic) (MetaCyc pathway; reactions matched in BKMS-react)

1. a (3R)-3-hydroxyacyl-[acyl-carrier protein] + UDP-N-acetyl-alpha-D-glucosamine = an [acyl-carrier protein] + a UDP-3-O-[(3R)-3-hydroxyacyl]-N-acetyl-alpha-D-glucosamine
   enzyme: acyl-[acyl-carrier-protein]-UDP-N-acetylglucosamine O-acyltransferase (EC 2.3.1.129) [Escherichia coli K-12 lpxA; Arabidopsis thaliana LPXA]
   note: natural substrates, generic, protein
   ids: MetaCyc RXN-22480; BRENDA BR43990
2. a (3R)-3-hydroxyacyl-[acyl-carrier protein] + a UDP-3-O-[(3R)-3-hydroxyacyl]-alpha-D-glucosamine = a UDP-2-N,3-O-bis[(3R)-3-hydroxyacyl]-alpha-D-glucosamine + a holo-[acyl-carrier protein]
   enzyme: UDP-3-O-(3-hydroxyacyl)glucosamine N-acyltransferase (EC 2.3.1.191) [Escherichia coli K-12 lpxD; Arabidopsis thaliana LPXD1]
   note: natural substrates, generic, protein
   ids: MetaCyc RXN-22482; BRENDA BR49174
3. a UDP-2-N,3-O-bis[(3R)-3-hydroxyacyl]-alpha-D-glucosamine + a lipid X = UDP + a lipid A disaccharide
   enzyme: lipid-A-disaccharide synthase (EC 2.4.1.182) [Escherichia coli K-12 lpxB; Arabidopsis thaliana LPXB]
   note: natural substrates, generic
   ids: MetaCyc RXN-22484; BRENDA BR47523
4. UDP-3-O-[(3R)-3-hydroxyacyl]-N-acetyl-alpha-D-glucosamine + H2O <=> UDP-3-O-[(3R)-3-hydroxyacyl]-alpha-D-glucosamine + Acetate
   enzyme: UDP-3-O-acyl-N-acetylglucosamine deacetylase (EC 3.5.1.108) [Escherichia coli K-12 lpxC; Arabidopsis thaliana LPXC1, LPXC2, LPXC3, LPXC4, LPXC5]
   note: natural substrates, generic
   ids: MetaCyc RXN-22481; BRENDA BR49202
5. ATP + 2,3-bis(3-hydroxytetradecanoyl)-D-glucosaminyl-(beta-D-1,6-)-2,3-bis(3-hydroxytetradecanoyl)-D-glucosaminyl beta-phosphate = ADP + 2,3,2',3'-tetrakis(3-hydroxytetradecanoyl)-D-glucosaminyl-1,6-beta-D-glucosamine 1,4'-bisphosphate
   enzyme: tetraacyldisaccharide 4'-kinase (EC 2.7.1.130) [Escherichia coli K-12 lpxK; Arabidopsis thaliana LPXK]
   note: natural substrates
   ids: KEGG R04657; MetaCyc RXN-22485,TETRAACYLDISACC4KIN-RXN; BRENDA BS357197
6. a UDP-2-N,3-O-bis[(3R)-3-hydroxyacyl]-alpha-D-glucosamine + H2O = 2-N-[(3R)-3-hydroxyacyl]-3-O-[(3R)-3-hydroxyacyl]-alpha-D-glucosamine 1-phosphate + UMP
   enzyme: UDP-2,3-diacylglucosamine diphosphatase (EC 3.6.1.54) [Escherichia coli K-12 lpxH]
   note: natural substrates, generic
   ids: MetaCyc RXN-22483; BRENDA BR49205
Gene names in square brackets are Swiss-Prot proteins with that EC number.